Ortholog: cytochrome c-L
KEGG ortholog K16255
Symbol: mxaG

## Pathways
Methane metabolism (map00680)
Metabolic pathways (map01100)
Microbial metabolism in diverse environments (map01120)

## Cross-references
COG: COG2010

## References
Amaratunga K et al. The methanol oxidation genes mxaFJGIR (S) ACKLD in Methylobacterium extorquens. FEMS Microbiol Lett 146:31-8 (1997) PMID:8997703
Luesken FA et al. Effect of oxygen on the anaerobic methanotroph 'Candidatus Methylomirabilis oxyfera': kinetic and transcriptional analysis. Environ Microbiol 14:1024-34 (2012) doi:10.1111/j.1462-2920.2011.02682.x
Kalyuzhnaya MG et al. Characterization of a novel methanol dehydrogenase in representatives of Burkholderiales: implications for environmental detection of methylotrophy and evidence for convergent evolution. J Bacteriol 190:3817-23 (2008) doi:10.1128/JB.00180-08
